Pathway: AMP biosynthesis via de novo pathway
Organism: Klebsiella pneumoniae subsp. pneumoniae (strain ATCC 700721 / MGH 78578)

Class: Purine metabolism

Sub-pathway: AMP from IMP
Step 1 of 2: Adenylosuccinate synthetase, gene purA (KPN78578_45030), UniProt A6TH93, EC 6.3.4.4
  IMP + L-aspartate + GTP = N(6)-(1,2-dicarboxyethyl)-AMP + GDP + phosphate + 2 H(+) [RHEA:15753]
  Cofactors: Mg(2+)
  Location: Cytoplasm
  Function: Plays an important role in the de novo pathway of purine nucleotide biosynthesis. Catalyzes the first committed step in the biosynthesis of AMP from IMP.
  Evidence for the pathway: by sequence model
